Dysregulated lipolysis and lipophagy in lipid droplets of macrophages from high fat diet‐fed obese mice
Dysregulated lipolysis and lipophagy in lipid droplets of macrophages from high fat diet‐fed obese mice. Yohannes Getiye, et al. J Cell Mol Med. 2022 Sep;26(18):4825-4836. PMC9465182, F1

HFD‐induced down‐regulation of PLIN1, p‐PLIN1 and p‐HSL activates DAG/PKCδ signalling, leading to activation of CARD9 signalling complex. Activated CARD9 signalling phosphorylates p38 MAPK, disrupts p38IP‐dependent lipophagy and exacerbates lipid accumulation in macrophages. Solid arrow—direct mechanistic link; dashed arrow and line—speculated link; (×)—blocked pathway.

Text mining of the figure suggests these Homo sapiens genes: MAG, BCL10, CARD9, MALT1, PLIN1
